Distal renal tubular acidosis
KEGG disease H00428
Also called: Renal tubular acidosis type 1
Category: Urinary system disease

Renal tubular acidosis (RTA) is characterized by metabolic acidosis, a severe disturbance of extracellular pH homeostasis, due to renal impaired acid excretion. The distal type of RTA (DRTA) arises when the collecting duct fails to remove excess acid into the urine and is characterized by the inability to lower urine pH maximally (below 5.5) in the face of spontaneous acidemia or after acid loading. Autosomal-dominant and -recessive forms of dRTA are caused by mutations in ion transporters of the acid-secreting Type A intercalated cell of the renal collecting duct. These include the AE1 Cl-/HCO3- exchanger of the basolateral membrane and at least two subunits of the apical membrane vacuolar (v)H+-ATPase, the V1 subunit B1 (associated with deafness) and the V0 subunit a4.

[Genes]
* (DRTA1/DRTA4) SLC4A1 (solute carrier family 4 member 1 (Diego blood group))
* (DRTA2) ATP6V1B1 (ATPase H+ transporting V1 subunit B1)
* (DRTA3) ATP6V0A4 (ATPase H+ transporting V0 subunit a4)

[Pathways]
* Collecting duct acid secretion (hsa04966)

[Networks]
* Lysosome (nt06551)

[Drugs]
* Sodium bicarbonate

[Parent group]
* Renal tubular acidosis

[Classification]
* Human diseases in ICD-11 classification > 16 Diseases of the genitourinary system > Diseases of the urinary system > GB90  Certain specified disorders of kidney or ureter
* Pathway-based classification of diseases > Cellular processes > nt06551  Lysosome

[Cross-references]
* ICD-11: GB90.44
* MeSH: D000141
* OMIM: 179800 267300 602722 611590

[References]
* Pereira PC et al. Molecular pathophysiology of renal tubular acidosis. Curr Genomics 10:51-9 (2009) doi:10.2174/138920209787581262
* Rodriguez-Soriano J. New insights into the pathogenesis of renal tubular acidosis--from functional to molecular studies. Pediatr Nephrol 14:1121-36 (2000) doi:10.1007/s004670000407
* Fry AC and Karet FE. Inherited renal acidoses. Physiology (Bethesda) 22:202-11 (2007) doi:10.1152/physiol.00044.2006
* Rodriguez Soriano J. Renal tubular acidosis: the clinical entity. J Am Soc Nephrol 13:2160-70 (2002) PMID:12138150 [SLC4A1, ATP6V1B1, ATP6V0A4]
* Bruce LJ et al. Familial distal renal tubular acidosis is associated with mutations in the red cell anion exchanger (Band 3, AE1) gene. J Clin Invest 100:1693-707 (1997) PMID:9312167 [DRTA1]
* Karet FE et al. Mutations in the gene encoding B1 subunit of H+-ATPase cause renal tubular acidosis with sensorineural deafness. Nat Genet 21:84-90 (1999) PMID:9916796 [DRTA2]
* Smith AN et al. Mutations in ATP6N1B, encoding a new kidney vacuolar proton pump 116-kD subunit, cause recessive distal renal tubular acidosis with preserved hearing. Nat Genet 26:71-5 (2000) PMID:10973252 [DRTA3]
* Tanphaichitr VS et al. Novel AE1 mutations in recessive distal renal tubular acidosis. Loss-of-function is rescued by glycophorin A. J Clin Invest 102:2173-9 (1998) PMID:9854053 [DRTA4]
